Ortholog: zinc finger SWIM domain-containing protein 4
KEGG ortholog K26146
Symbol: ZSWIM4

Functional classification
  KEGG Orthology (KO) > Brite Hierarchies > Protein families: signaling and cellular processes > Domain-containing proteins not elsewhere classified
  Domain-containing proteins not elsewhere classified > Zinc finger domain-containing proteins > SWIM-type zinc finger domain-containing proteins

Genes in model organisms
  Homo sapiens (human): ZSWIM4
  Mus musculus (house mouse): Zswim4
  Rattus norvegicus (rat): Zswim4

References
  Gong K et al. SWIM domain protein ZSWIM4 is required for JAK2 inhibition resistance in breast cancer. Life Sci 279:119696 (2021) PMID:34102191
